# Glucosamine 6-phosphate N-acetyltransferase (Glucosamine-phosphate N-acetyltransferase 1, GNPNAT1, UniProt F1N5F5)

Organism: not recorded
Copies in the complex: 2

## Reactions catalysed
Acetyl-CoA + Glucosamine 6-phosphate => N-Acetyl-D-Glucosamine 6-Phosphate + Coenzyme A